Possible Homo sapiens genes, matched automatically to the figure's text: NLRP3, NOD2, MAVS, IL16, IRF3

Caption: Intracellular PRR signaling pathways involved in RSV and hMPV-induced gene expression. Production of specific RNA moieties during viral replication leads to activation of the either RLR or NLR pathway. Binding to the adapter molecule (MAVS) activates NF-κB and/or IRF 3 leading to proinflammatory/immune gene expression. P indicates phosphorylation.
Paper: Host-Viral Interactions: Role of Pattern Recognition Receptors (PRRs) in Human Pneumovirus Infections. Deepthi Kolli, et al. Pathogens. 2013 Jun;2(2):232-263. PMC3826451, Figure 4
Pathway figure: Intracellular PRR signaling pathways involved in RSV and hMPV-induced gene expression
